Pathway figure: Emotional and cognitive changes in chronic kidney disease
Paper: Emotional and cognitive changes in chronic kidney disease. Duk-Soo Kim, et al. Korean J Intern Med. 2022 May;37(3):489-501. PMC9082446, F2

Caption: Proposed scheme of indoxyl sulfate-induced neurotoxicity. Indoxyl sulfate disrupts the integrity of the blood-brain barrier. In addition, indoxyl sulfate inhibits organic anion transporter 3 (OAT3) and efflux transport of endothelial cells, resulting in the accumulation of indoxyl sulfate in the brain. Furthermore, indoxyl sulfate increases reactive oxygen species (ROS) in astrocytes, inhibiting the mitogen-activated protein kinase (MAPK) pathway and inducing apoptosis. Moreover, indoxyl sulfate binds with aryl hydrocarbon receptor (AhR), and activates the signaling of AhR in astrocytes. The activated AhR inhibits the transcription of nitric oxide synthase (NOS), tumor necrosis factor-α (TNF-α), interleukin 6 (IL-6), and C-C motif chemokine ligand 2 (CCL2), which show antiinflammatory effects. Finally, indoxyl sulfate suppresses nuclear factor-κB (NF-κB) signals in astrocytes, which promote inflammation and neurodegeneration in the CNS. NRF2, nuclear factor erythroid 2-related factor 2.
